diphenyleneiodonium
Mus musculus, Comparative Toxicogenomics Database, MeSH C007517

Diphenyleneiodonium results in decreased expression of mRNA:
- Mmp12 (PMID 23978445)

Diphenyleneiodonium affects the activity of protein:
- Nos2 (PMID 31306686)

Diphenyleneiodonium results in decreased activity of protein:
- Nos2 (PMID 26880746)

Diphenyleneiodonium results in decreased expression of protein:
- Trpc6 (PMID 22031853)

Interactions in context:
- diphenyleneiodonium inhibits the reaction [AGT protein modified form results in increased abundance of Superoxides] (PMID 12606818)
- diphenyleneiodonium inhibits the reaction [AGT protein modified form results in increased activity of CASP3 protein] (PMID 12606818)
- diphenyleneiodonium inhibits the reaction [AGT protein results in increased expression of EDN1 mRNA] (PMID 17391658)
- diphenyleneiodonium inhibits the reaction [Endosulfan results in increased phosphorylation of AKT1 protein] (PMID 25199686)
- diphenyleneiodonium inhibits the reaction [Asbestos, Crocidolite affects the localization of APEX1 protein] (PMID 12023366)
- diphenyleneiodonium inhibits the reaction [cadmium sulfate results in increased phosphorylation of ATF2 protein] (PMID 14687664)
- diphenyleneiodonium inhibits the reaction [Ethanol results in increased activity of CASP3 protein] (PMID 20026259)
- diphenyleneiodonium inhibits the reaction [VAV2 protein affects the localization of CD38 protein] (PMID 23940720)
- diphenyleneiodonium inhibits the reaction [VAV2 protein results in increased expression of and results in increased activity of CD38 protein] (PMID 23940720)
- diphenyleneiodonium inhibits the reaction [Endosulfan results in increased expression of CEBPB protein] (PMID 25199686)
- diphenyleneiodonium inhibits the reaction [Endosulfan results in increased expression of CREB1 protein] (PMID 25199686)
- diphenyleneiodonium inhibits the reaction [cobaltous chloride results in increased expression of CTF1 protein] (PMID 16507596)
- diphenyleneiodonium inhibits the reaction [Vitamin K 3 results in increased expression of CTF1 protein] (PMID 16507596)
- diphenyleneiodonium inhibits the reaction [Methanol results in increased expression of CYBA mRNA] (PMID 25726414)
- diphenyleneiodonium inhibits the reaction [Methanol results in increased expression of CYBA protein] (PMID 25726414)
- diphenyleneiodonium inhibits the reaction [N-Formylmethionine Leucyl-Phenylalanine results in increased activity of CYBB protein] (PMID 29183754)
- diphenyleneiodonium inhibits the reaction [Tetradecanoylphorbol Acetate results in increased activity of CYBB protein] (PMID 29183754)
- diphenyleneiodonium inhibits the reaction [Homocysteine results in increased expression of DES mRNA] (PMID 20036696)
- diphenyleneiodonium inhibits the reaction [Homocysteine results in increased expression of DES protein] (PMID 20036696)
- diphenyleneiodonium inhibits the reaction [Endosulfan results in increased expression of FOS protein] (PMID 25199686)
- diphenyleneiodonium inhibits the reaction [Arsenic Trioxide results in increased expression of HMOX1 protein] (PMID 18336854)
- diphenyleneiodonium inhibits the reaction [monomethylarsonous acid results in increased expression of HMOX1 protein] (PMID 18336854)
- diphenyleneiodonium inhibits the reaction [IL17A protein results in increased phosphorylation of MYL9 protein] (PMID 19940258)
- diphenyleneiodonium inhibits the reaction [Adenosine Triphosphate results in increased secretion of IL18 protein] (PMID 27311643)
- diphenyleneiodonium inhibits the reaction [Silicon Dioxide analog results in increased secretion of IL18 protein] (PMID 27311643)
- diphenyleneiodonium inhibits the reaction [Adenosine Triphosphate results in increased secretion of IL1B protein] (PMID 27311643)
- diphenyleneiodonium inhibits the reaction [Glucose promotes the reaction [Particulate Matter results in increased expression of and results in increased cleavage of IL1B protein]] (PMID 37919797)
- diphenyleneiodonium inhibits the reaction [Lipopolysaccharides results in increased expression of IL1B mRNA] (PMID 19005069)
- diphenyleneiodonium inhibits the reaction [Lipopolysaccharides results in increased secretion of IL1B protein] (PMID 19005069)
- diphenyleneiodonium inhibits the reaction [Particulate Matter results in increased expression of and results in increased cleavage of IL1B protein] (PMID 37919797)
- diphenyleneiodonium inhibits the reaction [Silicon Dioxide analog promotes the reaction [Lipopolysaccharides results in increased expression of IL1B protein]] (PMID 24685903)
- diphenyleneiodonium inhibits the reaction [Silicon Dioxide analog results in increased secretion of IL1B protein] (PMID 27311643)
- diphenyleneiodonium inhibits the reaction [cadmium sulfate results in increased phosphorylation of JUN protein] (PMID 14687664)
- diphenyleneiodonium inhibits the reaction [Endosulfan results in increased expression of JUN protein] (PMID 25199686)
- diphenyleneiodonium inhibits the reaction [TNF protein results in increased expression of MADCAM1 protein] (PMID 12388057)
- diphenyleneiodonium inhibits the reaction [Endosulfan results in increased phosphorylation of MAPK1 protein] (PMID 25199686)
- diphenyleneiodonium inhibits the reaction [Particulate Matter results in increased phosphorylation of MAPK1 protein] (PMID 19371610)
- diphenyleneiodonium inhibits the reaction [Endosulfan results in increased phosphorylation of MAPK3 protein] (PMID 25199686)
- diphenyleneiodonium inhibits the reaction [Particulate Matter results in increased phosphorylation of MAPK3 protein] (PMID 19371610)
- diphenyleneiodonium inhibits the reaction [Ethanol results in increased expression of MMP12 mRNA] (PMID 23978445)
- diphenyleneiodonium inhibits the reaction [Lipopolysaccharides results in increased expression of MMP9 mRNA] (PMID 15557194)
- diphenyleneiodonium inhibits the reaction [[Carmustine co-treated with Oligodeoxyribonucleotides analog] results in increased activity of [NFKB1 protein binds to NFKB1 protein]] (PMID 12477282)
- diphenyleneiodonium inhibits the reaction [[Carmustine co-treated with Oligodeoxyribonucleotides analog] results in increased activity of [NFKB1 protein binds to RELA protein]] (PMID 12477282)
- diphenyleneiodonium inhibits the reaction [Glucose promotes the reaction [Particulate Matter results in increased expression of NLRP3 protein]] (PMID 37919797)
- diphenyleneiodonium inhibits the reaction [Particulate Matter results in increased expression of NLRP3 protein] (PMID 37919797)
- diphenyleneiodonium inhibits the reaction [Lipopolysaccharides results in increased expression of NOS2 mRNA] (PMID 19005069)
- diphenyleneiodonium inhibits the reaction [Lipopolysaccharides results in increased expression of NOS2 protein] (PMID 19005069)
- diphenyleneiodonium inhibits the reaction [NOX1 protein results in increased abundance of Superoxides] (PMID 24912985)
- diphenyleneiodonium inhibits the reaction [Homocysteine results in decreased expression of NPHS1 mRNA] (PMID 20036696)
- diphenyleneiodonium inhibits the reaction [Homocysteine results in decreased expression of NPHS1 protein] (PMID 20036696)
- diphenyleneiodonium inhibits the reaction [Homocysteine results in decreased expression of NPHS2 mRNA] (PMID 20036696)
- diphenyleneiodonium inhibits the reaction [Homocysteine results in decreased expression of NPHS2 protein] (PMID 20036696)
- diphenyleneiodonium inhibits the reaction [Lipopolysaccharides results in increased expression of PARK7 protein] (PMID 11811539)
- diphenyleneiodonium inhibits the reaction [cadmium sulfate results in increased cleavage of PARP1 protein] (PMID 14687664)
- diphenyleneiodonium inhibits the reaction [[POR protein results in increased metabolism of Diquat] which results in increased abundance of Hydrogen Peroxide] (PMID 21215309)
- diphenyleneiodonium inhibits the reaction [[POR protein results in increased metabolism of Diquat] which results in increased abundance of Hydroxyl Radical] (PMID 21215309)
- diphenyleneiodonium inhibits the reaction [[POR protein results in increased metabolism of Diquat] which results in increased abundance of Superoxides] (PMID 21215309)
- diphenyleneiodonium inhibits the reaction [[POR protein results in increased metabolism of Diquat] which results in increased metabolism of NADP] (PMID 21215309)
- diphenyleneiodonium inhibits the reaction [cadmium sulfate results in increased expression of PTGS2 protein] (PMID 14687664)
- diphenyleneiodonium inhibits the reaction [Endosulfan results in increased expression of PTGS2 mRNA] (PMID 25199686)
- diphenyleneiodonium inhibits the reaction [Endosulfan results in increased expression of PTGS2 protein] (PMID 25199686)
- diphenyleneiodonium inhibits the reaction [Sodium Chloride results in increased expression of PTGS2 protein] (PMID 16024921)
- diphenyleneiodonium inhibits the reaction [Fungal Polysaccharides results in increased activity of RAC1 protein] (PMID 24447977)
- diphenyleneiodonium inhibits the reaction [Endosulfan results in increased expression of RELA protein] (PMID 25199686)
- diphenyleneiodonium inhibits the reaction [Glucose promotes the reaction [Particulate Matter affects the localization of RELA protein]] (PMID 37919797)
- diphenyleneiodonium inhibits the reaction [Particulate Matter affects the localization of RELA protein] (PMID 37919797)
- diphenyleneiodonium inhibits the reaction [TNF protein results in increased phosphorylation of RELA protein] (PMID 19608869)
- [N-((3-(aminomethyl)phenyl)methyl)ethanimidamide co-treated with diphenyleneiodonium] inhibits the reaction [SNCA protein mutant form results in increased susceptibility to Lipopolysaccharides] (PMID 21245015)
- diphenyleneiodonium inhibits the reaction [Arsenic Trioxide results in decreased activity of TERT protein] (PMID 18336854)
- diphenyleneiodonium inhibits the reaction [monomethylarsonous acid results in decreased activity of TERT protein] (PMID 18336854)
- diphenyleneiodonium inhibits the reaction [Paraquat results in increased activity of TXNRD1 protein] (PMID 17229725)
- diphenyleneiodonium inhibits the reaction [TXNRD1 protein affects the metabolism of Dithionitrobenzoic Acid] (PMID 17229725)
- [diphenyleneiodonium co-treated with Benzo(a)pyrene] results in increased activity of TYR protein (PMID 34856342)
- diphenyleneiodonium promotes the reaction [6-formylindolo(3,2-b)carbazole results in increased activity of TYR protein] (PMID 34856342)
- diphenyleneiodonium inhibits the reaction [VAV2 protein results in increased abundance of Superoxides] (PMID 23940720)
- diphenyleneiodonium inhibits the reaction [Homocysteine results in decreased secretion of VEGFA protein] (PMID 20116427)

Effects on cell and tissue processes:
- diphenyleneiodonium inhibits the reaction [AGT protein modified form results in increased apoptotic process], in Cell Line, Transformed, Mesangial Cells (PMID 12606818)
- diphenyleneiodonium inhibits the reaction [Morphine results in increased apoptotic process], in Macrophages, Cell Line (PMID 15039469)
- diphenyleneiodonium inhibits the reaction [Morphine results in increased apoptotic process], in Mesangial Cells (PMID 14871405)
- [6-formylindolo(3,2-b)carbazole co-treated with diphenyleneiodonium] results in decreased cellular metabolic process, in Skin, Cell Line, Tumor (PMID 34856342)
- [Benzo(a)pyrene co-treated with diphenyleneiodonium] results in decreased cellular metabolic process, in Skin, Cell Line, Tumor (PMID 34856342)
- diphenyleneiodonium results in decreased cellular metabolic process, in Skin, Cell Line, Tumor (PMID 34856342)
- diphenyleneiodonium inhibits the reaction [Glucose promotes the reaction [[Particulate Matter results in increased detection of oxidative stress] which results in increased abundance of Reactive Oxygen Species]], in Macrophages, Cell Line, Transformed (PMID 37919797)
- diphenyleneiodonium inhibits the reaction [[Particulate Matter results in increased detection of oxidative stress] which results in increased abundance of Reactive Oxygen Species], in Macrophages, Cell Line, Transformed (PMID 37919797)
- [diphenyleneiodonium co-treated with 6-formylindolo(3,2-b)carbazole] affects melanin metabolic process, in Skin, Cell Line, Tumor (PMID 34856342)
- [[diphenyleneiodonium co-treated with 6-formylindolo(3,2-b)carbazole] affects melanin metabolic process] which results in increased abundance of Melanins, in Skin, Cell Line, Tumor (PMID 34856342)
- diphenyleneiodonium promotes the reaction [[6-formylindolo(3,2-b)carbazole affects melanin metabolic process] which results in increased abundance of Melanins], in Skin, Cell Line, Tumor (PMID 34856342)
- diphenyleneiodonium inhibits the reaction [Endosulfan results in increased NADPH dehydrogenase (quinone) activity], in Macrophages, Cell Line (PMID 25199686)
- diphenyleneiodonium promotes the reaction [mangostin results in decreased NAD(P)H oxidase H2O2-forming activity], in Hepatic Stellate Cells, Cell Line, Transformed (PMID 30502394)
- diphenyleneiodonium results in decreased NAD(P)H oxidase H2O2-forming activity, in Hepatic Stellate Cells, Cell Line, Transformed (PMID 30502394)
- mangostin promotes the reaction [diphenyleneiodonium results in decreased NAD(P)H oxidase H2O2-forming activity], in Hepatic Stellate Cells, Cell Line, Transformed (PMID 30502394)
- diphenyleneiodonium inhibits the reaction [Zinc results in increased positive regulation of cell death], in Microglia, Cells, Cultured (PMID 28322340)
- diphenyleneiodonium inhibits the reaction [Zinc results in increased positive regulation of cytosolic calcium ion concentration], in Microglia, Cells, Cultured (PMID 28322340)
- diphenyleneiodonium inhibits the reaction [Glucose results in increased positive regulation of hydrogen peroxide biosynthetic process], in Islets of Langerhans, Cells, Cultured (PMID 27558805)
- diphenyleneiodonium results in decreased positive regulation of hydrogen peroxide biosynthetic process, in Islets of Langerhans, Cells, Cultured (PMID 27558805)
- diphenyleneiodonium inhibits the reaction [Zinc results in increased positive regulation of NAD+ ADP-ribosyltransferase activity], in Microglia, Cells, Cultured (PMID 28322340)
- diphenyleneiodonium inhibits the reaction [Zinc results in increased positive regulation of reactive oxygen species biosynthetic process], in Microglia, Cells, Cultured (PMID 28322340)
- diphenyleneiodonium inhibits the reaction [Glucose promotes the reaction [[Particulate Matter affects protein import into nucleus] which results in increased import of RELA protein]], in Macrophages, Cell Line, Transformed (PMID 37919797)
- diphenyleneiodonium inhibits the reaction [[Particulate Matter affects protein import into nucleus] which results in increased import of RELA protein], in Macrophages, Cell Line, Transformed (PMID 37919797)
- diphenyleneiodonium inhibits the reaction [Methanol results in increased protein oxidation], in Embryo, Mammalian (PMID 25726414)
- 6-formylindolo(3,2-b)carbazole inhibits the reaction [[diphenyleneiodonium affects reactive oxygen species metabolic process] which results in decreased abundance of Reactive Oxygen Species], in Skin, Cell Line, Tumor (PMID 34856342)
- Benzo(a)pyrene inhibits the reaction [[diphenyleneiodonium affects reactive oxygen species metabolic process] which results in decreased abundance of Reactive Oxygen Species], in Skin, Cell Line, Tumor (PMID 34856342)
- diphenyleneiodonium affects reactive oxygen species metabolic process, in Skin, Cell Line, Tumor (PMID 34856342)
- [diphenyleneiodonium affects reactive oxygen species metabolic process] which results in decreased abundance of Reactive Oxygen Species, in Skin, Cell Line, Tumor (PMID 34856342)
- diphenyleneiodonium inhibits the reaction [Endosulfan results in increased reactive oxygen species metabolic process], in Macrophages, Cell Line (PMID 25199686)
- diphenyleneiodonium inhibits the reaction [POMC protein modified form promotes the reaction [cobaltous chloride results in increased reactive oxygen species metabolic process]], in Skin, Cell Line, Tumor (PMID 24412703)
- diphenyleneiodonium inhibits the reaction [Silicon Dioxide analog results in increased reactive oxygen species metabolic process], in Kupffer Cells, Cell Line (PMID 24685903)
- diphenyleneiodonium inhibits the reaction [Morphine results in increased response to oxidative stress], in Mesangial Cells (PMID 14871405)
- diphenyleneiodonium promotes the reaction [mangostin results in decreased superoxide anion generation], in Hepatic Stellate Cells, Cell Line, Transformed (PMID 30502394)
- diphenyleneiodonium results in decreased superoxide anion generation, in Hepatic Stellate Cells, Cell Line, Transformed (PMID 30502394)
- mangostin promotes the reaction [diphenyleneiodonium results in decreased superoxide anion generation], in Hepatic Stellate Cells, Cell Line, Transformed (PMID 30502394)
